EC 2.4.1.125: sucrose-1,6-alpha-glucan 3(6)-alpha-glucosyltransferase (BRENDA)
Reaction: Sucrose + [(1->6)-alpha-D-glucosyl]n = D-fructose + (1->3)-alpha-D-glucosyl[(1->6)-alpha-D-glucosyl]n
Class: Transferases > Glycosyltransferases > Hexosyltransferases
Synonyms: glucosyltransferase, sucrose-1,6-alpha-glucan 3(6)-alpha-, GTF-S, sucrose:1,6-, 1,3-alpha-D-glucan 3-alpha- and 6-alpha-D-glucosyltransferase, sucrose:1,6-alpha-D-glucan 3-alpha- and 6-alpha-glucosyltransferase, sucrose:1,6-alpha-glucan 3(6)-alpha-glucosyltransferase, water-soluble-glucan synthase
KEGG pathways: Starch and sucrose metabolism

Protein in Streptococcus mutans: HS6, serotype a [Tsumori 1985, Tsumori 1983]; 6715, serotype g [Shimamura 1982, Binder 1985, Shimamura 1983]; Ingbritt, serotype c [Mukasa 1982]
Substrates and products in Streptococcus mutans: sucrose + (1,6-alpha-D-glucosyl)n -> D-fructose + (1,6-alpha-D-glucosyl)n+1 (also transfers glucosyl residues to the 3-position on glucose residues in glucans, producing a highly-branched 1,6-alpha-D-glucan; product: glucan consists of 49.1 mol% 1,6-alpha-linked glucose and 33.9 mol% 1,3-alpha-linked glucose with 13.6 mol% terminal glucose and 3.3 mol% 1,3,6-alpha-branched glucose) [Tsumori 1985]; sucrose + (1,6-alpha-D-glucosyl)n -> D-fructose + (1,6-alpha-D-glucosyl)n+1 (also transfers glucosyl residues to the 3-position on glucose residues in glucans, producing a highly-branched 1,6-alpha-D-glucan; product: 1,6-alpha-D-glucan with highly (35%) branched structure of 1,3,6-linked glucose residues) [Shimamura 1982]; dextran + H2O -> sucrose [Mukasa 1982]; sucrose + (1,6-alpha-D-glucosyl)n -> D-fructose + (1,6-alpha-D-glucosyl)n+1 (also transfers glucosyl residues to the 3-position on glucose residues in glucans, producing a highly-branched 1,6-alpha-D-glucan; product: 1,6-alpha-D-glucan with 17.7% of 1,3,6-branching structure) [Mukasa 1982]; sucrose + (1,6-alpha-D-glucosyl)n -> D-fructose + (1,6-alpha-D-glucosyl)n+1 [Binder 1985]; sucrose + (1,6-alpha-D-glucosyl)n -> D-fructose + (1,6-alpha-D-glucosyl)n+1 (also transfers glucosyl residues to the 3-position on glucose residues in glucans, producing a highly-branched 1,6-alpha-D-glucan; product: 1,6-alpha-D-glucan with 20 and 24.5 mol% 1,3,6-branch points) [Tsumori 1983]; sucrose + (1,6-alpha-D-glucosyl)n -> D-fructose + (1,6-alpha-D-glucosyl)n+1 (product: enzyme exhibits 87% 1,6-alpha-bond-, 6% 1,3-alpha-bond- and 7% 1,3,6-branch-forming activities) [Shimamura 1983]
Activators (+) in Streptococcus mutans: Dextran T10 (no stimulation in the range 0.01-2.0 mg/ml) [Tsumori 1985]; Dextran T10 (activation) [Mukasa 1982]
Inhibitors (-) in Streptococcus mutans: 6-Deoxysucrose (competitive) [Binder 1985]; 6-Thiosucrose [Binder 1985]
KM in Streptococcus mutans: 4.9 mM for sucrose (pH 6.5, 37°C) [Tsumori 1985]; 2.4 mM for sucrose (pH 6.5, 37°C) [Shimamura 1982]; 0.0071 mM for Dextran (pH 6.5, 37°C) [Mukasa 1982]; 4.3 mM for sucrose (pH 6.5, 37°C) [Mukasa 1982]; 1.3 mM for sucrose (pH 6.5, 37°C) [Tsumori 1983]
Specific activity in Streptococcus mutans: 89.7 µmol/min/mg [Tsumori 1985]; 34.9 µmol/min/mg [Shimamura 1982]; 9.8 µmol/min/mg [Mukasa 1982]; 5.86-6.8 µmol/min/mg [Tsumori 1983]
Localisation in Streptococcus mutans: extracellular [Tsumori 1985, Shimamura 1982, Tsumori 1983, Shimamura 1983]
Source tissue in Streptococcus mutans: culture supernatant [Tsumori 1985, Shimamura 1982, Tsumori 1983]
Post-translational modification in Streptococcus mutans: 1.5% [Tsumori 1985]; carbohydrate content: less than 1% w/w [Shimamura 1982]
Subunits in Streptococcus mutans: monomer (1 * 159000, SDS-PAGE) [Tsumori 1985]; monomer (1 * 151000, SDS-PAGE) [Mukasa 1982]; monomer (1 * 161000, enzyme I, SDS-PAGE) [Tsumori 1983]; monomer (1 * 174000, enzyme II, SDS-PAGE) [Tsumori 1983]
Molecular weight in Streptococcus mutans: 159000 Da (1 * 159000, SDS-PAGE) [Tsumori 1985]; 149000 Da (sedimentation equilibrium studies) [Shimamura 1982]; 151000 Da (1 * 151000, SDS-PAGE) [Mukasa 1982]; 161000 Da (1 * 161000, enzyme I, SDS-PAGE) [Tsumori 1983]; 174000 Da (1 * 174000, enzyme II, SDS-PAGE) [Tsumori 1983]
pH optimum in Streptococcus mutans: 6 [Tsumori 1985]; 5.5 [Shimamura 1982, Tsumori 1983]; 6.5 [Mukasa 1982]
Temperature optimum in Streptococcus mutans: 37 °C (assay at) [Tsumori 1985, Shimamura 1982]
Purification in Streptococcus mutans: HS6, serotype a [Tsumori 1985, Tsumori 1983]; 6715 [Shimamura 1982]; Ingbritt, serotype c, 3 isoenzymes [Mukasa 1982]; 2 isoenzymes: I and II [Tsumori 1983]

Protein in Streptococcus gordonii: studied in [Vickerman 1996, Vickerman 1997]
Substrates and products in Streptococcus gordonii: sucrose + (1,6-alpha-D-glucosyl)n -> D-fructose + (1,6-alpha-D-glucosyl)n+1 [Vickerman 1996, Vickerman 1997]; sucrose + (1,3-alpha-D-glucosyl)n -> D-fructose + (1,3-alpha-D-glucosyl)n+1 [Vickerman 1997]
Localisation in Streptococcus gordonii: extracellular [Vickerman 1996]
Subunits in Streptococcus gordonii: monomer (1 * 174000, SDS-PAGE) [Vickerman 1996]
Molecular weight in Streptococcus gordonii: 174000 Da (calculated from necleotide sequence) [Vickerman 1996]
Cloning in Streptococcus gordonii: expression of mutants with different numbers of repeats in gtfG in strain CH1 [Vickerman 1996]; expression in strain CH1 and CH107 [Vickerman 1997]

References:
[Tsumori 1985] Tsumori, H.; Shimamura, A.; Mukasa, H. Purification and properties of extracellular glucosyltransferase synthesizing 1,6-, 1,3-alpha-D-glucan from Streptococcus mutans serotype a (1985), J. Gen. Microbiol., 131, 3347-3353.
[Shimamura 1982] Shimamura, A.; Tsumori, H.; Mukasa, H. Purification and properties of Streptococcus mutans extracellular glucosyltransferase (1982), Biochim. Biophys. Acta, 702, 72-80.
[Mukasa 1982] Mukasa, H.; Shimamura, A.; Tsumori, H. Purification and characterization of basic glucosyltransferase from Streptococcus mutans serotype c (1982), Biochim. Biophys. Acta, 719, 81-89.
[Binder 1985] Binder, T.P.; Robyt, J.F. Inhibition of Streptococcus mutans 6715 glucosyltransferases by sucrose analogs modified at positions 6 and 6' (1985), Carbohydr. Res., 140, 9-20.
[Tsumori 1983] Tsumori, H.; Shimamura, A.; Mukasa, H. Purification and properties of extracellular glucosyltransferases from Streptococcus mutans serotype a (1983), J. Gen. Microbiol., 129, 3251-3259.
[Shimamura 1983] Shimamura, A.; Tsumori, H.; Mukasa, H. Three kinds of extracellular glucosyltransferases from Streptococcus mutans 6715 (serotype g) (1983), FEBS Lett., 157, 79-84.
[Vickerman 1996] Vickerman, M.M.; Sulavik, M.C.; Minick, P.E.; Clewell, D.B. Changes in the carboxyl-terminal repeat region affect extracellular activity and glucan products of Streptococcus gordonii glucosyltransferase (1996), Infect. Immun., 64, 5117-5128.
[Vickerman 1997] Vickerman, M.M.; Clewell, D.B. Deletions in the carboxyl-terminal region of Streptococcus gordonii glucosyltransferase affect cell-associated enzyme activity and sucrose-associated accumulation of growing cells (1997), Appl. Environ. Microbiol., 63, 1667-1673.